# 3-Oxodecanoate
KEGG compound C20714

Properties:
* Formula: C10H18O3
* Exact mass: 186.1256
* Mol weight: 186.25

Reactions:
* 3-Oxodecanoate + Anthraniloyl-CoA <=> CoA + 2-Heptyl-4(1H)-quinolone + CO2 + H2O (R10589, EC 2.3.1.230)

Cross-references:
* PubChem: 254741183
